Enzyme: Transferred to 3.4.23.28
EC 3.4.99.1
Class: Hydrolases > Acting on peptide bonds (peptidases) > Endopeptidases of unknown catalytic mechanism (sub-subclass is currently empty)

Comment:
  Transferred entry: acrocylindricum proteinase. Now EC 3.4.23.28, acrocylindropepsin

History:
  EC 3.4.99.1 created 1972, deleted 1978 [transferred to EC 3.4.23.6, deleted 1992]
